SynGO synapse annotation of Rpl7a
Organism: Mus musculus
Type: Gene Ontology causal activity model
Rationale: The supplemental table S1 contains proteins identified in the PSD preparation (Synaptic junctional protein preparation). For proteins coming from datasets derived from PSD (detergent-resistant synaptic junctions) preparations without defined selection / enrichment of the pre- or postsynaptic compartment we cannot assign these proteins to excitatory and/or inhibitory nor to the presynapse or / and postsynapse without further information.. Experimental description: Briefly adult mouse brains (2-16 months, 20 animals, 10 g wet weight) were homogenized ... p. 915

Annotated activities:
1. activity of Rpl7a [PMID 16452087]
   occurs in: synapse (part of brain) [PMID 16452087]

Gene products: Rpl7a